Alg10, Alpha 3 glucosyltransferase (Drosophila melanogaster)

Lipid-related gene in the LIPID MAPS Proteome Database (LMP009151). Gene ID 326193. UniProt Q8T8L8.

Synonyms: alg10; CG32076; CG7624; Dmel\CG32076
Map Location: 68A9-68A9
Catalytic Activity: Dolichyl beta-D-glucosyl phosphate + D-Glc- alpha-(1->3)-D-Glc-alpha-(1->3)-D-Man-alpha-(1->2)-D-Man-alpha- (1->2)-D-Man-alpha-(1->3)-[D-Man-alpha-(1->2)-D-Man-alpha-(1->3)- (D-Man-alpha-(1->2)-D-Man-alpha-(1->6))-D-Man-alpha-(1->6)]-D-Man- beta-(1->4)-D-GlcNAc-beta-(1->4)-D-GlcNAc-diphosphodolichol = D- Glc-alpha-(1->2)-D-Glc-alpha-(1->3)-D-Glc-alpha-(1->3)-D-Man- alpha-(1->2)-D-Man-alpha-(1->2)-D-Man-alpha-(1->3)-[D-Man-alpha- (1->2)-D-Man-alpha-(1->3)-(D-Man-alpha-(1->2)-D-Man-alpha-(1->6))- D-Man-alpha-(1->6)]-D-Man-beta-(1->4)-D-GlcNAc-beta-(1->4)-D- GlcNAc-diphosphodolichol + dolichyl phosphate.
Function: Adds the third glucose residue to the lipid-linked oligosaccharide precursor for N-linked glycosylation. Transfers glucose from dolichyl phosphate glucose (Dol-P-Glc) onto the lipid-linked oligosaccharide Glc(2)Man(9)GlcNAc(2)-PP-Dol (By similarity).
Pathway: Protein modification; protein glycosylation.
Similarity: Belongs to the ALG10 glucosyltransferase family.
Subcellular Location: Endoplasmic reticulum membrane ; Multi-pass membrane protein .
GO function: transferase activity, transferring hexosyl groups (IEA)
GO process: protein glycosylation (IEA)
GO component: endoplasmic reticulum (IEA); integral component of membrane (IEA)
Domains: Alg10